GUCA1C: pathway-derived functional interactions
Reactome functional interaction network. Organism: Homo sapiens.

- GUCA1C inhibits (-) [inhibition, same complex, shared input] GUCY2D, GUCY2F.
- GUCA1C is acted on by [activation] GUCA1A, GUCA1B.